Organism: Homo sapiens
Source: HGNC, mainclass

Members (55):
CYLD, PAN2, USP1, USP10, USP11, USP12, USP13, USP14, USP15, USP16, USP17L2, USP18, USP19, USP2, USP20, USP21, USP22, USP24, USP25, USP26, USP27X, USP28, USP29, USP3, USP30, USP31, USP32, USP33, USP34, USP35, USP36, USP37, USP38, USP39, USP4, USP40, USP42, USP43, USP44, USP45, USP46, USP47, USP48, USP49, USP5, USP50, USP51, USP53, USP54, USP6
USP7, USP8, USP9X, USP9Y, USPL1

Category: Ubiquitin specific peptidases